methylthiopropanonate degradation II (demethylation)

Source: MetaCyc pathway diagram

Processes:
1. a tetrahydrofolate + 3-(methylsulfanyl)propanoate => 3-sulfanylpropanoate + a 5-methyltetrahydrofolate

Identifier: PWY-6045
